Organism: Escherichia coli (strain K12)

Sub-pathway: precorrin-2 from uroporphyrinogen III
Step 1 of 1: Siroheme synthase, gene cysG (b3368), UniProt P0AEA8, EC 2.1.1.107, 1.3.1.76, 4.99.1.4
  uroporphyrinogen III + 2 S-adenosyl-L-methionine = precorrin-2 + 2 S-adenosyl-L-homocysteine + H(+) [RHEA:32459] PMID:2407234, PMID:8573073, PMID:9461500
  precorrin-2 + NAD(+) = sirohydrochlorin + NADH + 2 H(+) [RHEA:15613] PMID:8243665, PMID:9461500
  siroheme + 2 H(+) = sirohydrochlorin + Fe(2+) [RHEA:24360] PMID:8243665, PMID:9461500
  Function: Multifunctional enzyme that catalyzes the SAM-dependent methylations of uroporphyrinogen III at position C-2 and C-7 to form precorrin-2 via precorrin-1. Then it catalyzes the NAD-dependent ring dehydrogenation of precorrin-2 to yield sirohydrochlorin. Finally, it catalyzes the ferrochelation of sirohydrochlorin to yield siroheme.
  Evidence for the pathway: curator inference (PMID:2407234)

Sub-pathway: sirohydrochlorin from precorrin-2
Step 1 of 1: Siroheme synthase, gene cysG (b3368), UniProt P0AEA8, EC 2.1.1.107, 1.3.1.76, 4.99.1.4
  uroporphyrinogen III + 2 S-adenosyl-L-methionine = precorrin-2 + 2 S-adenosyl-L-homocysteine + H(+) [RHEA:32459] PMID:2407234, PMID:8573073, PMID:9461500
  precorrin-2 + NAD(+) = sirohydrochlorin + NADH + 2 H(+) [RHEA:15613] PMID:8243665, PMID:9461500
  siroheme + 2 H(+) = sirohydrochlorin + Fe(2+) [RHEA:24360] PMID:8243665, PMID:9461500
  Evidence for the pathway: curator inference (PMID:8243665)

Sub-pathway: siroheme from sirohydrochlorin
Step 1 of 1: Siroheme synthase, gene cysG (b3368), UniProt P0AEA8, EC 2.1.1.107, 1.3.1.76, 4.99.1.4
  uroporphyrinogen III + 2 S-adenosyl-L-methionine = precorrin-2 + 2 S-adenosyl-L-homocysteine + H(+) [RHEA:32459] PMID:2407234, PMID:8573073, PMID:9461500
  precorrin-2 + NAD(+) = sirohydrochlorin + NADH + 2 H(+) [RHEA:15613] PMID:8243665, PMID:9461500
  siroheme + 2 H(+) = sirohydrochlorin + Fe(2+) [RHEA:24360] PMID:8243665, PMID:9461500
  Evidence for the pathway: curator inference (PMID:8243665)

Pathway: siroheme biosynthesis (porphyrin-containing compound metabolism) in Escherichia coli (strain K12).
